A drug group

Class
  Metabolizing enzyme substrate
  DG01644  CYP2D6 substrate
  DG01633  CYP3A/CYP3A4 substrate
  DG02913  CYP3A4 substrate
  DG02925  CYP3A5 substrate

This drug group is Valbenazine.
KEGG drug group DG02115

Members
  D10675  Valbenazine (USAN/INN)
  D10999  Valbenazine tosylate (USAN); Valbenazine tosilate (JAN)  <JP/US>

Comment
  ATC code: N07XX13
